EC 1.14.19.6: acyl-CoA (9+3)-desaturase (BRENDA) (part 2 of 2)

Watanabe, T.; Tsuda, S.; Nishimura, H.; Honda, Y.; Watanabe, T. Characterization of a DELTA12-fatty acid desaturase gene from Ceriporiopsis subvermispora, a selective lignin-degrading fungus (2010), Appl. Microbiol. Biotechnol., 87, 215-224.
Organisms: Gelatoporia subvermispora, Phanerodontia chrysosporium
Protein: Cs-fad2 (D4Q8S6) (gene Cs-fad2) [Gelatoporia subvermispora]; Pc-fad2 (D4Q8H2) (gene Pc-fad2) [Phanerodontia chrysosporium]
Function: the enzyme contains three histidine-rich domains and four membrane-spanning domains characteristic for DELTA12-fatty acid desaturases [Gelatoporia subvermispora]; physiological function (the DELTA12-fatty acid desaturase gene is absolutely essential for the biosynthesis of linoleic acid as the main substrate for lipid peroxidation) [Gelatoporia subvermispora]
Cloning: gene Cs-fad2, DNA and amino acid sequence determination and analysis, transcriptional analysis, and functional expression in and complementation of enzyme-deficient Saccharomyces cerevisiae S288C mutant strain NBRC1136 [Gelatoporia subvermispora]; gene Pc-fad2, DNA and amino acid sequence determination and analysis [Phanerodontia chrysosporium]
Names used: DELTA12-fatty acid desaturase [Gelatoporia subvermispora, Phanerodontia chrysosporium]

Lu, Y.; Chi, X.; Li, Z.; Yang, Q.; Li, F.; Liu, S.; Gan, Q.; Qin, S. Isolation and characterization of a stress-dependent plastidial DELTA12 fatty acid desaturase from the antarctic microalga Chlorella vulgaris NJ-7 (2010), Lipids, 45, 179-187.
Organisms: Chlorella vulgaris, Chlorella vulgaris NJ-7
Protein: CFad6 (D3U658), E2CT06 (CFad6 (D3U658): FAD6 cDNA; gene FAD6; E2CT06: genomic FAD6; gene FAD6) [Chlorella vulgaris, Chlorella vulgaris NJ-7]
Function: the enzyme belongs to the plastidial D12-FAD with conserved histidine boxes [Chlorella vulgaris]; physiological function (fatty acid desaturases, FADs, play an essential role in fatty acid metabolism and the maintenance of biological membranes) [Chlorella vulgaris]
Expression: up-regulated (expression of FAD6 increases fourfold at 4°C compared to expression at 25°C. FAD6 transcription is sensitive to saline stress with a 20fold increase at 6% NaCl) [Chlorella vulgaris]
Localisation: chloroplast [Chlorella vulgaris]
Source tissue: expression of FAD6 increases fourfold at 4°C compared to expression at 25°C [Chlorella vulgaris]
Cloning: gene FAD6, DNA and amino acid sequence determination and analysis, sequence comparison and phylogenetic analysis, expression in Saccharomyces cerevisiae strain INVSc1, expression analysis [Chlorella vulgaris]
Names used: DELTA12 fatty acid desaturase [Chlorella vulgaris]; DELTA12-FAD [Chlorella vulgaris]

Yan, Z.; Zhuo, L.; Mulan, J.; Xia, W.; Yangmin, G.; Yinbo, Z.; Fenghong, H. Clone and identification of bifunctional DELTA12/DELTA15 fatty acid desaturase LKFAD15 from Lipomyces kononenkoae (2013), Food Sci. Biotechnol., 22, 573-576.
Organisms: Lipomyces kononenkoae, Lipomyces kononenkoae 1714
Substrates and products: oleic acid + reduced acceptor + O2 -> linoleic acid + alpha-linolenic acid + acceptor + H2O [Lipomyces kononenkoae, Lipomyces kononenkoae 1714]
Cloning: expressed in Saccharomyces cerevisiae INVScI and Pichia pastoris GS115 cells [Lipomyces kononenkoae]
Names used: DELTA12 fatty acid desaturase [Lipomyces kononenkoae]; LKFAD15 (a bifunctional DELTA12/DELTA15 fatty acid desaturase) [Lipomyces kononenkoae]

Matsuda, T.; Sakaguchi, K.; Kobayashi, T.; Abe, E.; Kurano, N.; Sato, A.; Okita, Y.; Sugimoto, S.; Hama, Y.; Hayashi, M.; Okino, N.; Ito, M. Molecular cloning of a Pinguiochrysis pyriformis oleate-specific microsomal DELTA12-fatty acid desaturase and functional analysis in yeasts and thraustochytrids (2011), J. Biochem., 150, 375-383.
Organisms: Pinguiochrysis pyriformis, Pinguiochrysis pyriformis MBIC 10872
Natural substrates and products: oleic acid + reduced acceptor + O2 -> linoleic acid + acceptor + H2O (specific substrate) [Pinguiochrysis pyriformis, Pinguiochrysis pyriformis MBIC 10872]
Localisation: microsome [Pinguiochrysis pyriformis]
Subunits: x * 51100, FLAG-tagged enzyme, SDS-PAGE [Pinguiochrysis pyriformis]
Molecular weight: 51100 Da (x * 51100, FLAG-tagged enzyme, SDS-PAGE) [Pinguiochrysis pyriformis]
Cloning: expressed in Saccharomyces cerevisiae INVSc1 cells and Aurantiochytrium limacinum mh0186 cells [Pinguiochrysis pyriformis]
Names used: DELTA12-fatty acid desaturase [Pinguiochrysis pyriformis]; Des12 [Pinguiochrysis pyriformis]

Zhou, X.; Green, A.; Singh, S. Caenorhabditis elegans ?12-desaturase FAT-2 is a bifunctional desaturase able to desaturate a diverse range of fatty acid substrates at the DELTA12 and DELTA15 positions (2011), J. Biol. Chem., 286, 43644-43650.
Organisms: Caenorhabditis elegans
Protein: fat-2 (G5EGA5)
Substrates and products: heptadecyloleic acid + reduced acceptor + O2 -> C17:2DELTA9,12 + acceptor + H2O; the enzyme can also catalyze DELTA15 desaturation; myristoleic acid + reduced acceptor + O2 -> C14:2DELTA9,12 + acceptor + H2O; oleic acid + reduced acceptor + O2 -> linoleic acid + acceptor + H2O; palmitoleic acid + reduced acceptor + O2 -> (9Z,12Z)-hexadeca-9,12-dienoic acid + acceptor + H2O; pentadecyloleic acid + reduced acceptor + O2 -> C15:2DELTA9,12 + acceptor + H2O + acceptor
Names used: DELTA12-desaturase; FAT-2 (a bifunctional DELTA12/DELTA15-desaturase)

Matsuda, T.; Sakaguchi, K.; Hamaguchi, R.; Kobayashi, T.; Abe, E.; Hama, Y.; Hayashi, M.; Honda, D.; Okita, Y.; Sugimoto, S.; Okino, N.; Ito, M. Analysis of DELTA12-fatty acid desaturase function revealed that two distinct pathways are active for the synthesis of PUFAs in T. aureum ATCC 34304 (2012), J. Lipid Res., 53, 1210-1222.
Organisms: Thraustochytrium aureum, Thraustochytrium aureum ATCC 34304, Thraustochytrium aureum ATCC 3404
Substrates and products: (10Z)-nonadec-10-enoic acid + reduced acceptor + O2 -> (10Z,13Z)-nonadeca-10,13-dienoic acid + acceptor + H2O [Thraustochytrium aureum, Thraustochytrium aureum ATCC 3404, Thraustochytrium aureum ATCC 34304]; no activity with myristoleic acid palmitoleic acid, heptadecenoic acid, elaidic acid, linolenic acid, dihomo-gamma-linolenic acid, arachidonic acid, or docosatetraenoic acid [Thraustochytrium aureum, Thraustochytrium aureum ATCC 3404, Thraustochytrium aureum ATCC 34304]; the enzyme has dual specificities of a DELTA12-fatty acid desaturase and a v+3-fatty acid desaturase [Thraustochytrium aureum, Thraustochytrium aureum ATCC 3404, Thraustochytrium aureum ATCC 34304]; oleic acid + reduced acceptor + O2 -> linoleic acid + acceptor + H2O [Thraustochytrium aureum, Thraustochytrium aureum ATCC 3404, Thraustochytrium aureum ATCC 34304]
Cofactors: does not contain cytochrome b 5 [Thraustochytrium aureum]
Function: malfunction (the docosahexaenoic acid content is increased slightly in DELTA12des-disruption mutants) [Thraustochytrium aureum]
Cloning: expressed in Saccharomyces cerevisiae strain InvSc1 [Thraustochytrium aureum]
Names used: DELTA12-fatty acid desaturase [Thraustochytrium aureum]; DELTA12des [Thraustochytrium aureum]

Shi, J.; Cao, Y.; Fan, X.; Li, M.; Wang, Y.; Ming, F. A rice microsomal delta-12 fatty acid desaturase can enhance resistance to cold stress in yeast and Oryza sativa (2012), Mol. Breed., 29, 743-757.
Organisms: Oryza sativa
Protein: Os02g0716500 (Q6ZGW6) (cultivar Nipponbare)
Substrates and products: oleic acid + reduced acceptor + O2 -> linoleic acid + acceptor + H2O
Expression: up-regulated (FAD2 mRNA accumulates in leaf mesophyll cells and in root epidermis cells when exposed to 15°C for 4 days in dark conditions)
Localisation: microsome
Source tissue: leaf; root; seed; stem
Cloning: expressed in Saccharomyces cerevisiae and in Arabidopsis thaliana
Names used: delta-12 fatty acid desaturase; FAD2

Demin, I.; Naraikina, N.; Tsydendambaev, V.; Moshkov, I.; Trunova, T. The effect of potato plant transformation with the gene encoding DELTA12-acyl-lipid desaturase on the CO2 exchange and activities of antioxidant enzymes under hypothermia (2013), Russ. J. Plant Physiol., 60, 367-374.
Organisms: Synechocystis sp.
Substrates and products: oleic acid + reduced acceptor + O2 -> linoleic acid + acceptor + H2O
Cloning: expressed in Solanum tuberosum cultivar Desnitsa
Names used: DELTA12-acyl-lipid desaturase

Demin I, D.I.; Shimshilashvili C, S.C.; YurEva N, Y.N.; Naraykina N, N.N.; Goldenkova-Pavlova I, G.I.; Los D, L.D.; Nosov A, N.A.; Trunova T, T.T. Overexpression of the acyl-lipid DELTA12-desaturase gene protects potato plants from low temperature damage (2011), Acta Agron. Hung., 59, 87-99.
Organisms: Synechocystis sp.
Protein: desA (P20388)
Cofactors: Ferredoxin
Function: physiological function (overexpression of the acyl-lipid DELTA12-desaturase in transformed potato plants promotes fatty acid polyunsaturation and presumably averts the accelerated generation of the superoxide anion, thus suppressing lipid peroxidation under low-temperature stress)
Cloning: expressed in Solanum lycopersicum cultivar Desnitsa
Names used: acyl-lipid DELTA12-desaturase; DesA

Los D.; Horvath I.; Vigh L.; Murata N. The temperature-dependent expression of the desaturase gene desA in Synechocystis PCC6803 (1993), FEBS Lett., 318, 57-60.
Organisms: Synechocystis sp.
Protein: desA (P20388)
Inhibitors (-): Diuron; rifampicin
Expression: no enhancement of enzyme transcript is observed when cells are incubated in the dark at 22°C; up-regulated (the level of the enzyme transcript increases 10fold within 1 h upon a decrease in temperature from 36°C to 22°C)
Localisation: membrane
Names used: DELTA12 desaturase; DesA

Avelange-Macherel M.-H.; Macherel D.; Wada H.; Murata N. Site-directed mutagenesis of histidine residues in the DELTA12 acyl-lipid desaturase of Synechocystis (1995), FEBS Lett., 361, 111-114.
Organisms: Synechocystis sp.
Protein: desA (P20388)
Natural substrates and products: 1-oleoyl-2-acyl-[glycerolipid] + reduced ferredoxin [iron-sulfur] cluster + O2 + H+ -> 1-linoleoyl-2-acyl-[glycerolipid] + oxidized ferredoxin [iron-sulfur] cluster + H2O
Cofactors: Ferredoxin
Variants: H109R (inactive); H129R (inactive); H287R (inactive); H290R (inactive); H90R (inactive)
Subunits: x * 36000, SDS-PAGE
Molecular weight: 36000 Da (x * 36000, SDS-PAGE)
Cloning: expressed in Escherichia coli BL21(DE3) cells
Names used: DELTA12 acyl-lipid desaturase; DesA

Okada, S.; Zhou, X.R.; Damcevski, K.; Gibb, N.; Wood, C.; Hamberg, M.; Haritos, V.S. Diversity of DELTA12 fatty acid desaturases in santalaceae and their role in production of seed oil acetylenic fatty acids (2013), J. Biol. Chem., 288, 32405-32413.
Organisms: Exocarpos cupressiformis, Santalum acuminatum
Protein: sweet quandong [Santalum acuminatum]
Natural substrates and products: oleic acid + reduced acceptor + O2 -> linoleic acid + acceptor + H2O (best substrate with 23% conversion) [Exocarpos cupressiformis]; oleic acid + reduced acceptor + O2 -> linoleic acid + acceptor + H2O (best substrate with 63.3% conversion) [Santalum acuminatum]; palmitoleic acid + reduced acceptor + O2 -> (9Z,12Z)-hexadeca-9,12-dienoic acid + acceptor + H2O (26.7% conversion) [Santalum acuminatum]; palmitoleic acid + reduced acceptor + O2 -> (9Z,12Z)-hexadeca-9,12-dienoic acid + acceptor + H2O (4.1% conversion) [Exocarpos cupressiformis]; stearolic acid + reduced acceptor + O2 -> trans-12-octadecen-9-ynoic acid + acceptor + H2O (4.8% conversion) [Exocarpos cupressiformis]; stearolic acid + reduced acceptor + O2 -> trans-12-octadecen-9-ynoic acid + acceptor + H2O (35% conversion) [Santalum acuminatum]
Cloning: expressed in Saccharomyces cerevisiae [Exocarpos cupressiformis, Santalum acuminatum]
Names used: DELTA12 FAD [Exocarpos cupressiformis, Santalum acuminatum]; DELTA12 fatty acid desaturase [Exocarpos cupressiformis, Santalum acuminatum]; FAD2 [Exocarpos cupressiformis, Santalum acuminatum]

Wada, H.; Gombos, Z.; Murata, N. Enhancement of chilling tolerance of a cyanobacterium by genetic manipulation of fatty acid desaturation (1990), Nature, 347, 200-203.
Organisms: Synechocystis sp.
Protein: desA (P20388)
Function: physiological function (the enzyme increases the tolerance to low temperature)
Cloning: expressed in Anacystis nidulans strain R2-SPc
Names used: DesA

Bielecka, M.; Kaminski, F.; Adams, I.; Poulson, H.; Sloan, R.; Li, Y.; Larson, T.R.; Winzer, T.; Graham, I.A. Targeted mutation of DELTA12 and DELTA15 desaturase genes in hemp produce major alterations in seed fatty acid composition including a high oleic hemp oil (2014), Plant Biotechnol. J., 12, 613-623.
Organisms: Cannabis sativa
Protein: A0A088MFF4
Natural substrates and products: eicosenoic acid + reduced acceptor + O2 -> 20:2DELTA11,14 + acceptor + H2O (62% conversion); oleic acid + reduced acceptor + O2 -> linoleic acid + acceptor + H2O (best substrate with 72% conversion); palmitoleic acid + reduced acceptor + O2 -> (9Z,12Z)-hexadeca-9,12-dienoic acid + acceptor + H2O (43% conversion)
Cofactors: cytochrome b5
Localisation: microsome
Cloning: expressed in Saccharomyces cerevisiae
Names used: DELTA12 desaturase; FAD2A

Sakamoto, T.; Wada, H.; Nishida, I.; Ohmori, M.; Murata, N. Identification of conserved domains in the DELTA12 desaturases of cyanobacteria (1994), Plant Mol. Biol., 24, 643-650.
Organisms: Synechococcus sp., Synechocystis sp.
Protein: desA (Q55231) [Synechococcus sp.]; desA (P20388) [Synechocystis sp.]
Natural substrates and products: 1-oleoyl-2-acyl-[glycerolipid] + reduced ferredoxin [iron-sulfur] cluster + O2 + H+ -> 1-linoleoyl-2-acyl-[glycerolipid] + oxidized ferredoxin [iron-sulfur] cluster + H2O [Synechocystis sp., Synechococcus sp.]
Cofactors: Ferredoxin [Synechocystis sp., Synechococcus sp.]
Subunits: x * 40700, calculated from amino acid sequence [Synechococcus sp.]
Molecular weight: 40700 Da (x * 40700, calculated from amino acid sequence) [Synechococcus sp.]
Names used: DELTA12 desaturase [Synechocystis sp., Synechococcus sp.]; DesA [Synechocystis sp., Synechococcus sp.]

Demin, I.; Deryabin, A.; Sinkevich, M.; Trunova, T. Insertion of cyanobacterial desA gene coding for DELTA12-acyl-lipid desaturase increases potato plant resistance to oxidative stress induced by hypothermia (2008), Russ. J. Plant Physiol., 55, 639-648.
Organisms: Synechocystis sp.
Protein: desA (P20388)
Natural substrates and products: 1-oleoyl-2-acyl-[glycerolipid] + reduced ferredoxin [iron-sulfur] cluster + O2 + H+ -> 1-linoleoyl-2-acyl-[glycerolipid] + oxidized ferredoxin [iron-sulfur] cluster + H2O
Cofactors: Ferredoxin
Function: physiological function (Solanum tuberosum plants expressing Synechocystis DELTA12-acyl-lipid desaturase experience less severe thermal and oxidative stress upon cooling and can cope with the cold without considerable increase in the enzyme activity)
Cloning: expressed in Solanum tuberosum cultivar Desnitsa
Names used: DELTA12-acyl-lipid desaturase; DesA

Astakhova, N.V.; Demin, I.N.; Naraikina, N.V.; Trunova, T.I. Effect of the desA gene encoding DELTA12 acyl-lipid desaturase on the chloroplast structure and tolerance to hypothermia of potato plants (2011), Russ. J. Plant Physiol., 58, 18-23.
Organisms: Synechocystis sp.
Protein: desA (P20388)
Natural substrates and products: 1-oleoyl-2-acyl-[glycerolipid] + reduced ferredoxin [iron-sulfur] cluster + O2 + H+ -> 1-linoleoyl-2-acyl-[glycerolipid] + oxidized ferredoxin [iron-sulfur] cluster + H2O
Cofactors: Ferredoxin
Function: physiological function (the expression of DELTA12 acyl-lipid desaturase positively influences stabilization of not only structure but also functioning of chloroplast membranes in Solanum tuberosum, thus preventing a transfer of electrons from the electron transport chain to oxygen and subsequent reactive oxygen species generation at hypothermia)
Localisation: membrane
Cloning: expressed in Solanum tuberosum cultivar Desnitsa
Names used: DELTA12 acyl-lipid desaturase; DesA

Yureva, N.O.; Kirsanova, S.N.; Kukushkina, L.N.; Pchelkin, V.P.; Sobolkova, G.I.; Nikiforova, K.R.; Goldenkova-Pavlova, I.V.; Nosov, A.M.; Tsydendambaev, V.D. Expression of the gene encoding DELTA12 acyl-lipid desaturase from Synechocystis sp. PCC 6803 improves potato plant resistance to late blight infection (2014), Russ. J. Plant Physiol., 61, 672-678.
Organisms: Synechocystis sp.
Protein: desA (P20388)
Natural substrates and products: 1-oleoyl-2-acyl-[glycerolipid] + reduced ferredoxin [iron-sulfur] cluster + O2 + H+ -> 1-linoleoyl-2-acyl-[glycerolipid] + oxidized ferredoxin [iron-sulfur] cluster + H2O
Cofactors: Ferredoxin
Function: physiological function (recombinant enzyme expression improves potato plant resistance to Phytophthora infestans infection)
Cloning: expressed in Solanum tuberosum cultivar Desnitsa
Names used: DELTA12 acyl-lipid desaturase; DesA

Gerasymenko, I.M.; Sakhno, L.A.; Kyrpa, T.N.; Ostapchuk, A.M.; Hadjiev, T.A.; Goldenkova-Pavlova, I.V.; Sheludko, Y.V. Characterization of Nicotiana tabacum plants expressing hybrid genes of cyanobacterial DELTA9 or DELTA12 acyl-lipid desaturases and thermostable lichenase (2015), Russ. J. Plant Physiol., 62, 283-291.
Organisms: Synechocystis sp.
Protein: desA (P20388)
Natural substrates and products: 1-oleoyl-2-acyl-[glycerolipid] + reduced ferredoxin [iron-sulfur] cluster + O2 + H+ -> 1-linoleoyl-2-acyl-[glycerolipid] + oxidized ferredoxin [iron-sulfur] cluster + H2O
Cofactors: Ferredoxin
Cloning: expressed in Nicotiana tabacum cultivar Wisconsin
Names used: DELTA12 acyl-lipid desaturase; DesA

Wang, Y.; Zhang, S.; Poetter, M.; Sun, W.; Li, L.; Yang, X.; Jiao, X.; Zhao, Z.K. Overexpression of DELTA12-fatty acid desaturase in the oleaginous yeast Rhodosporidium toruloides for production of linoleic acid-rich lipids (2016), Appl. Biochem. Biotechnol., 180, 1497-1507 .
Organisms: Fusarium verticillioides, Mortierella alpina
Protein: Q27ZJ7 (i.e. Gibberella fujikuroi) [Fusarium verticillioides]
Localisation: membrane (presence of more than three transmembrane helices in the enzyme) [Mortierella alpina, Fusarium verticillioides]
Variants: for improvment of the linoleic acid content in the lipids of Rhodosporidium toruloides, galactose-inducible expression of the gene encoding DELTA12-fatty acid desaturase (FADS) from Mortierella alpina or Fusarium verticillioides by integration of the corresponding expression cassettes into the genome of Rhodosporidium toruloides haploid and diploid strains [Mortierella alpina, Fusarium verticillioides]
Subunits: x * 44000, recombinant His6-tagged enzyme, SDS-PAGE [Mortierella alpina]
Cloning: recombinant expression in Rhodosporidium toruloides with integration into the genome using Agrobacterium tumefaciens strain AGL1, the recombinnat expression leads to increased production of linoleic acid from oleic acid in the tranformed cells, while no significant decrease in the relative contents of the other fatty acids, namely, C14:0 (myristic acid), C16:0 (palmitic acid), and C16:1 (palmitoleic acid) is observed [Fusarium verticillioides]; recombinant expression of His6-tagged enzyme FADS1 in Rhodosporidium toruloides with integration into the genome using Agrobacterium tumefaciens strain AGL1, the recombinnat expression leads to increased production of linoleic acid from oleic acid in the tranformed cells, while no significant decrease in the relative contents of the other fatty acids, namely, C14:0 (myristic acid), C16:0 (palmitic acid), and C16:1 (palmitoleic acid) is observed [Mortierella alpina]
Names used: delta-12 fatty acid desaturase [Mortierella alpina, Fusarium verticillioides]; FADS1 [Mortierella alpina]; FADS2 [Fusarium verticillioides]

Lin, P.; Zhou, C.; Yao, X.; Cao, Y. Sequence and expression characterization of two genes encoding DELTA-12 fatty acid desaturases from Camellia oleifera (2016), Forest Res., 29, 743-751 .
Organisms: Camellia oleifera
Protein: A0A088NBK4 (cv. Changlin No.4)
Function: evolution (the enzyme belongs to the acyl-CoA desaturase family and possesses a fatty acid desaturase domain); physiological function (Cofad2-2 might be one of the key genes to regulate oil quality in Camellia oleifera seeds)
Source tissue: seed (developing)
Cloning: gene Cofad2-2, DNA and amino acid sequence determination and analysis, sequence comparisons
Names used: Cofad2-2; delta-12 fatty acid desaturase; FAD-2 (UniProt); FAD2; fatty acid desaturase-2 (UniProt)

Sun, R.; Gao, L.; Yu, X.; Zheng, Y.; Li, D.; Wang, X. Identification of a DELTA12 fatty acid desaturase from oil palm (Elaeis guineensis Jacq.) involved in the biosynthesis of linoleic acid by heterologous expression in Saccharomyces cerevisiae (2016), Gene, 591, 21-26 .
Organisms: Elaeis guineensis
Protein: A0A1B0YC62
Cofactors: cytochrome b5
Localisation: microsome
Source tissue: fruit (highest enzyme expression level in the mesocarp of fruits at 120-140 DAP (i.e. the fourth (of five) period of fruit development), different expression levels in the other three stages with significantly lower levels compared to the fourth stage); mesocarp
Cloning: gene egFAD2, DNA and amino acid sequence determination and analysis, sequence comparisons and phylogenetic tree, quantitative real-time PCR enzyme expression analysis, functional recombinant expression in Saccharomyces cerevisiae strain INVSc1 leading to production of linoleic acids (18:2DELTA9,12), not normally present in wild-type yeast cells, evaluation of fatty acids profiles of the transformed yeast cells by GC/MS analysis, overview
Names used: DELTA12-desaturase; egFAD2; FAD2

Dehghan Nayeri, F.; Yarizade, K. Bioinformatics study of delta-12 fatty acid desaturase 2 (FAD2) gene in oilseeds (2014), Mol. Biol. Rep., 41, 5077-5087 .
Organisms: Arachis hypogaea, Brassica napus, Carthamus tinctorius, Cucurbita pepo, Glycine max, Olea europaea, Olea europaea subsp. europaea, Vernicia fordii, Vitis labrusca
Protein: fad2 (E6Y9B0) [Arachis hypogaea]; FAD2-2 (C3W519) [Brassica napus]; FAD2-2 (E9M2L7) [Carthamus tinctorius]; FAD2 (Q6QUM6) [Cucurbita pepo]; FAD2-2 (P48631) [Glycine max]; FAD2-2 (Q4QWZ0) [Olea europaea]; FAD2-2 (F2YFG1) [Olea europaea subsp. europaea]; FAD2 (Q8GZC3) [Vernicia fordii]; FAD2-2 (F8TVX9) [Vitis labrusca]
Natural substrates and products: oleoyl-CoA + 2 ferrocytochrome b5 + O2 + 2 H+ -> linoleoyl-CoA + 2 ferricytochrome b5 + 2 H2O [Vernicia fordii, Glycine max]; oleoyl-CoA + 2 reduced acceptor + O2 + 2 H+ -> linoleoyl-CoA + 2 acceptor + 2 H2O [Arachis hypogaea, Brassica napus]; palmitoleoyl-CoA + 2 ferrocytochrome b5 + O2 + 2 H+ -> (9Z,12Z)-hexadeca-9,12-dienoyl-CoA + 2 ferricytochrome b5 + 2 H2O [Vernicia fordii]
Cofactors: cytochrome b5 [Vernicia fordii, Glycine max]
Function: evolution (in plants, membrane-bound fatty acid desaturases are present in the plastid and the endoplasmic reticulum. The electron donors for plastid desaturases are typically ferredoxins, while endoplasmic reticulum enzymes use cytochrome b5 (Cytb5)) [Olea europaea, Vernicia fordii, Glycine max, Olea europaea subsp. europaea, Vitis labrusca, Arachis hypogaea, Brassica napus, Carthamus tinctorius, Cucurbita pepo]; physiological function (in plants, seed-specific delta-12 fatty acid desaturase 2 (FAD2) is responsible for the high content of linoleic acid by inserting a double bond at the delta-12 (omega-6) position of oleic acid. FAD2-2 genes encoding isoforms of the large and functionally diverse FAD2 gene family are detected in developing seeds suggesting their major roles in storage oil desaturation in seed) [Olea europaea, Vernicia fordii, Glycine max, Olea europaea subsp. europaea, Vitis labrusca, Arachis hypogaea, Brassica napus, Carthamus tinctorius, Cucurbita pepo]
Localisation: endoplasmic reticulum [Olea europaea, Vernicia fordii, Glycine max, Olea europaea subsp. europaea, Vitis labrusca, Arachis hypogaea, Brassica napus, Carthamus tinctorius, Cucurbita pepo]; membrane (transmembrane enzyme) [Olea europaea, Vernicia fordii, Glycine max, Olea europaea subsp. europaea, Vitis labrusca, Arachis hypogaea, Brassica napus, Carthamus tinctorius, Cucurbita pepo]; microsome [Olea europaea, Vernicia fordii, Glycine max, Olea europaea subsp. europaea, Vitis labrusca, Arachis hypogaea, Brassica napus, Carthamus tinctorius, Cucurbita pepo]
Source tissue: seed (seed-specific delta-12 fatty acid desaturase 2) [Olea europaea, Vernicia fordii, Glycine max, Olea europaea subsp. europaea, Vitis labrusca, Arachis hypogaea, Brassica napus, Carthamus tinctorius, Cucurbita pepo]
Subunits: enzyme motifs and domain organization, overview [Olea europaea, Vernicia fordii, Glycine max, Olea europaea subsp. europaea, Vitis labrusca, Arachis hypogaea, Brassica napus, Carthamus tinctorius, Cucurbita pepo]
Cloning: gene FAD2, DNA and amino acid sequence deterination and analysis, encoded motifs in comparison, sequence comparisons and phylogenetic analysis [Olea europaea, Vernicia fordii, Glycine max, Olea europaea subsp. europaea, Vitis labrusca, Arachis hypogaea, Brassica napus, Carthamus tinctorius, Cucurbita pepo]
Names used: delta-12 fatty acid desaturase 2 [Olea europaea, Vernicia fordii, Glycine max, Olea europaea subsp. europaea, Vitis labrusca, Arachis hypogaea, Brassica napus, Carthamus tinctorius, Cucurbita pepo]; FAD2 [Olea europaea, Vernicia fordii, Glycine max, Olea europaea subsp. europaea, Vitis labrusca, Arachis hypogaea, Brassica napus, Carthamus tinctorius, Cucurbita pepo]; FAD2-2 [Olea europaea, Glycine max, Olea europaea subsp. europaea, Carthamus tinctorius]; microsomal Delta-12 fatty acid desaturase [Olea europaea subsp. europaea]; microsomal delta-12 oleate desaturase [Olea europaea, Vitis labrusca]; microsomal oleate desaturase [Carthamus tinctorius]; microsomal omega-6 fatty acid desaturase [Olea europaea, Vernicia fordii, Glycine max, Olea europaea subsp. europaea, Vitis labrusca, Arachis hypogaea, Brassica napus, Cucurbita pepo]; omega-6 fatty acid desaturase [Cucurbita pepo]; seed-specific delta-12 fatty acid desaturase 2 [Olea europaea, Vernicia fordii, Glycine max, Olea europaea subsp. europaea, Vitis labrusca, Arachis hypogaea, Brassica napus, Carthamus tinctorius, Cucurbita pepo]

Bielecka, M.; Kaminski, F.; Adams, I.; Poulson, H.; Sloan, R.; Li, Y.; Larson, T.R.; Winzer, T.; Graham, I.A. Targeted mutation of DELTA12 and DELTA15 desaturase genes in hemp produce major alterations in seed fatty acid composition including a high oleic hemp oil (2014), Plant Biotechnol. J., 12, 613-623 .
Organisms: Cannabis sativa
Protein: A0A088MFF4
Natural substrates and products: oleoyl-CoA + 2 ferrocytochrome b5 + O2 + 2 H+ -> linoleoyl-CoA + 2 ferricytochrome b5 + 2 H2O
Substrates and products: recombinantly expressed enzyme CSFAD2A is a DELTA12 desaturase and has DELTAx+3 activity
Cofactors: cytochrome b5
Function: evolution (all members of the CSFAD2 and CSD6 subclasses of microsomal desaturases consist of a single exon. Evolutionary relationship of Cannabis sativa putative desaturases, overview); hemp seeds contain seven DELTA12 desaturases, FAD2A is the major DELAT12 desaturase in hemp seed; physiological function (the FAD2 enzyme is responsible for the DELTA12 desaturation of oleic acid (18:1DELTA9) to linoleic acid (18:2DELTA9,12))
Localisation: endoplasmic reticulum; membrane (membrane-bound); microsome
Source tissue: embryo (high-level expression of CSFAD2A during embryo development); quantitative RT-PCR enzyme expression analysis; seed (developing)
Variants: following four backcrosses and sibling crosses to achieve homozygosity, csfad2a-1 is grown in the field and produces a 70 molar per cent high oleic acid (18:1DELTA9) oil at yields similar to wild-type. Cold-pressed high oleic oil produces fewer volatiles and has a sevenfold increase in shelf life compared to wild-type. Two low abundance octadecadienoic acids, 18:2DELTA6,9 and 18:2DELTA9,15, are identified in the high oleic oil, and their presence suggests remaining endogenous desaturase activities utilize the increased levels of oleic acid as substrate. Dramatic fatty acid level changes observed in csfad2a-1 seed confirm that the predicted truncated CSFAD2A protein is nonfunctional. A second allele, csfad2a-2, which carries two point mutations giving rise to a proline to leucine transition at positions 218 and 375 of the predicted amino acid sequence of CSFAD2A. Homozygous csfad2a-2 (BC1F1) seed accumulate nearly 70 molar per cent of oleic acid, low levels of 18:2DELTA6,9 and 18:2DELTA9,15 and decreased levels of linoleic acid and alpha-linolenic acid compared to heterozygous and segregating wild-type seeds from the same population. This seed oil phenotype is very similar to that of csfad2a-1 and is consistent with one or both of the P to L transitions disrupting protein function
Cloning: gene FAD2A, quantitative RT-PCR enzyme expression analysis, CSFAD2A is cloned into the expression vector pESCTRP containing the galactose-inducible GAL1 promoter, recombinant expression in Saccharomyces cerevisiae
Names used: CSFAD2A; DELTA 12 desaturase; DELTA12 desaturase; FAD2A